Murein Recycling in Escherichia coli C
Subsystem of iEC1344_C, a genome-scale metabolic model of Escherichia coli C. It holds 38 reactions and 29 genes.
The model file names no subsystems; reactions are grouped by the subsystem or pathway that their identifiers have in BiGG, VMH, KEGG or MetaCyc, so a group may be only a fragment of its pathway.

reaction | equation | compartment | EC | gene rule | PMID
D-alanine-D-alanine dipeptidase | D-Alanyl-D-alanine + H2O → 2 D-Alanine | cytosol | 3.4.13.22 | DdpX | -
Murein D,D-endopeptidase (murein3px4p) (periplasm) | H2O + Two disacharide linked murein units, tripeptide crosslinked tetrapeptide (A2pm->D-ala) (middle of chain) → Two linked disacharide tetrapeptide and tripeptide murein units (uncrosslinked, middle of chain) | periplasm | - | DacB or MepA or PbpG | -
Murein lytic transglycosylase (murein4p3p) (periplasm) | Two linked disacharide tetrapeptide and tripeptide murein units (uncrosslinked, middle of chain) → N-Acetyl-D-glucosamine(anhydrous)N-Acetylmuramyl-tripeptide + N-Acetyl-D-glucosamine(anhydrous)N-Acetylmuramyl-tetrapeptide | periplasm | - | EmtA or Deleted or MltC or Slt or MltA or MltB | -
N-Acetyl-D-glucosamine(anhydrous)N-Acetylmuramyl-tripeptide amidase (periplasm) | N-Acetyl-D-glucosamine(anhydrous)N-Acetylmuramyl-tripeptide + H2O → L-alanine-D-glutamate-meso-2,6-diaminoheptanedioate + N-Acetyl-D-glucosamine(anhydrous)N-Acetylmuramic acid | periplasm | - | AmiA or AmiC or AmiB | -
Tripeptide (LalaDgluMdap) transport via ABC system (periplasm) | L-alanine-D-glutamate-meso-2,6-diaminoheptanedioate [periplasm] + ATP [cytosol] + H2O [cytosol] → L-alanine-D-glutamate-meso-2,6-diaminoheptanedioate [cytosol] + ADP [cytosol] + H+ [cytosol] + Phosphate [cytosol] | several | - | MppA and OppB and OppC and OppD and OppF | -
L-alanyl-gamma-D-glutamyl-meso-diaminopimelate hydrolase | L-alanine-D-glutamate-meso-2,6-diaminoheptanedioate + H2O → Meso-2,6-Diaminoheptanedioate + L-alanine-D-glutamate | cytosol | - | MpaA | -
L-alanyl-gamma-glutamate epimerase | L-alanine-D-glutamate ⇌ L-alanine-L-glutamate | cytosol | 5.1.1.20 | YcjG | -
L-alanyl-gamma-L-glutamate peptidase | L-alanine-L-glutamate + H2O → L-Alanine + L-Glutamate | cytosol | 3.4.13.18 | PepD | -
UDP-N-acetylmuramate:L-alanyl-gamma-D-glutamyl-meso-diaminopimelate ligase | L-alanine-D-glutamate-meso-2,6-diaminoheptanedioate + ATP + UDP-N-acetylmuramate → ADP + H+ + Phosphate + UDP-N-acetylmuramoyl-L-alanyl-D-gamma-glutamyl-meso-2,6-diaminopimelate | cytosol | - | Mpl | -
GlcNAc-anhMurNAc transport in via proton symport (periplasm) | N-Acetyl-D-glucosamine(anhydrous)N-Acetylmuramic acid [periplasm] + H+ [periplasm] → N-Acetyl-D-glucosamine(anhydrous)N-Acetylmuramic acid [cytosol] + H+ [cytosol] | several | - | AmpG | -
N-Acetyl-D-glucosamine(anhydrous)N-Acetylmuramyl beta -1,4-N-acetylglucosaminidase | N-Acetyl-D-glucosamine(anhydrous)N-Acetylmuramic acid + H2O → N-Acetyl-D-glucosamine + 1,6-anhydrous-N-Acetylmuramate | cytosol | - | NagZ | -
N-acetylglucosamine kinase | N-Acetyl-D-glucosamine + ATP → N-Acetyl-D-glucosamine 6-phosphate + ADP + H+ | cytosol | 2.7.1.59 | NagK | -
1,6-anhydrous-N-Acetylmuramate kinase | 1,6-anhydrous-N-Acetylmuramate + ATP + H2O → N-acetylmuramate 6-phosphate + ADP + H+ | cytosol | - | AnmK | -
GlcNAc-anhMurNAc tripeptide transport in via proton symport (periplasm) | N-Acetyl-D-glucosamine(anhydrous)N-Acetylmuramyl-tripeptide [periplasm] + H+ [periplasm] → N-Acetyl-D-glucosamine(anhydrous)N-Acetylmuramyl-tripeptide [cytosol] + H+ [cytosol] | several | - | AmpG | -
N-Acetyl-D-glucosamine(anhydrous)N-Acetylmuramyl-tripeptide amidase | N-Acetyl-D-glucosamine(anhydrous)N-Acetylmuramyl-tripeptide + H2O → L-alanine-D-glutamate-meso-2,6-diaminoheptanedioate + N-Acetyl-D-glucosamine(anhydrous)N-Acetylmuramic acid | cytosol | - | AmpD | -
N-Acetyl-D-glucosamine(anhydrous)N-Acetylmuramyl-tripeptide beta -1,4-N-acetylglucosaminidase | N-Acetyl-D-glucosamine(anhydrous)N-Acetylmuramyl-tripeptide + H2O → N-Acetyl-D-glucosamine + 1,6-anhydrous-N-Acetylmuramyl-tripeptide | cytosol | - | NagZ | -
Anhydrous-N-Acetylmuramyl-tripeptide amidase | 1,6-anhydrous-N-Acetylmuramyl-tripeptide + H2O → L-alanine-D-glutamate-meso-2,6-diaminoheptanedioate + 1,6-anhydrous-N-Acetylmuramate | cytosol | - | AmpD | -
N-Acetyl-D-glucosamine(anhydrous)N-Acetylmuramyl-tetrapeptide amidase (periplasm) | N-Acetyl-D-glucosamine(anhydrous)N-Acetylmuramyl-tetrapeptide + H2O → L-alanine-D-glutamate-meso-2,6-diaminoheptanedioate-D-alanine + N-Acetyl-D-glucosamine(anhydrous)N-Acetylmuramic acid | periplasm | - | AmiA or AmiC or AmiB | -
Tetrapeptide L,D-carboxypeptidase (periplasm) | L-alanine-D-glutamate-meso-2,6-diaminoheptanedioate-D-alanine + H2O → L-alanine-D-glutamate-meso-2,6-diaminoheptanedioate + D-Alanine | periplasm | - | - | -
Tetrapeptide (LalaDgluMdapDala) transport via ABC system (periplasm) | L-alanine-D-glutamate-meso-2,6-diaminoheptanedioate-D-alanine [periplasm] + ATP [cytosol] + H2O [cytosol] → L-alanine-D-glutamate-meso-2,6-diaminoheptanedioate-D-alanine [cytosol] + ADP [cytosol] + H+ [cytosol] + Phosphate [cytosol] | several | - | OppA and OppB and OppC and OppD and OppF | -
Tetrapeptide L,D-carboxypeptidase | L-alanine-D-glutamate-meso-2,6-diaminoheptanedioate-D-alanine + H2O → L-alanine-D-glutamate-meso-2,6-diaminoheptanedioate + D-Alanine | cytosol | - | LdcA | -
UDP-N-acetylmuramate:L-alanyl-gamma-D-glutamyl-meso-diaminopimelate-D-alanine ligase | L-alanine-D-glutamate-meso-2,6-diaminoheptanedioate-D-alanine + ATP + UDP-N-acetylmuramate → ADP + H+ + Phosphate + UDP-N-acetylmuramoyl-L-alanyl-D-gamma-glutamyl-meso-2,6-diaminopimelate-D-alanine | cytosol | - | Mpl | -
UDP-N-acetylmuramoyl-L-alanyl-D-gamma-glutamyl-meso-2,6-diaminopimelate-D-alanine L,D-carboxypeptidase | H2O + UDP-N-acetylmuramoyl-L-alanyl-D-gamma-glutamyl-meso-2,6-diaminopimelate-D-alanine → D-Alanine + UDP-N-acetylmuramoyl-L-alanyl-D-gamma-glutamyl-meso-2,6-diaminopimelate | cytosol | - | LdcA | -
N-Acetyl-D-glucosamine(anhydrous)N-Acetylmuramyl-tetrapeptide L,D-carboxypeptidase (periplasmic) | N-Acetyl-D-glucosamine(anhydrous)N-Acetylmuramyl-tetrapeptide + H2O → D-Alanine + N-Acetyl-D-glucosamine(anhydrous)N-Acetylmuramyl-tripeptide | periplasm | - | - | -
GlcNAc-anhMurNAc tetrapeptide transport in via proton symport (periplasm) | N-Acetyl-D-glucosamine(anhydrous)N-Acetylmuramyl-tetrapeptide [periplasm] + H+ [periplasm] → N-Acetyl-D-glucosamine(anhydrous)N-Acetylmuramyl-tetrapeptide [cytosol] + H+ [cytosol] | several | - | AmpG | -
N-Acetyl-D-glucosamine(anhydrous)N-Acetylmuramyl-tetrapeptide amidase | N-Acetyl-D-glucosamine(anhydrous)N-Acetylmuramyl-tetrapeptide + H2O → L-alanine-D-glutamate-meso-2,6-diaminoheptanedioate-D-alanine + N-Acetyl-D-glucosamine(anhydrous)N-Acetylmuramic acid | cytosol | - | AmpD | -
N-Acetyl-D-glucosamine(anhydrous)N-Acetylmuramyl-tetrapeptide L,D-carboxypeptidase | N-Acetyl-D-glucosamine(anhydrous)N-Acetylmuramyl-tetrapeptide + H2O → D-Alanine + N-Acetyl-D-glucosamine(anhydrous)N-Acetylmuramyl-tripeptide | cytosol | - | LdcA | -
N-Acetyl-D-glucosamine(anhydrous)N-Acetylmuramyl-tetrapeptide beta -1,4-N-acetylglucosaminidase | N-Acetyl-D-glucosamine(anhydrous)N-Acetylmuramyl-tetrapeptide + H2O → N-Acetyl-D-glucosamine + 1,6-anhydrous-N-Acetylmuramyl-tetrapeptide | cytosol | - | NagZ | -
Anhydrous-N-Acetylmuramyl-tetrapeptide amidase | 1,6-anhydrous-N-Acetylmuramyl-tetrapeptide + H2O → L-alanine-D-glutamate-meso-2,6-diaminoheptanedioate-D-alanine + 1,6-anhydrous-N-Acetylmuramate | cytosol | - | AmpD | -
Anhydrous-N-Acetylmuramyl-tetrapeptide L,D-carboxypeptidase | 1,6-anhydrous-N-Acetylmuramyl-tetrapeptide + H2O → D-Alanine + 1,6-anhydrous-N-Acetylmuramyl-tripeptide | cytosol | - | LdcA | -
Murein D,D-endopeptidase (murein5px4p) (periplasm) | H2O + Two disacharide linked murein units, pentapeptide crosslinked tetrapeptide (A2pm->D-ala) (middle of chain) → Two linked disacharide pentapeptide and tetrapeptide murein units (uncrosslinked, middle of chain) | periplasm | - | DacB or MepA or PbpG | -
Murein D,D-endopeptidase (murein4px4px4p) (periplasm) | H2O + Three disacharide linked murein units (tetrapeptide crosslinked tetrapeptide (A2pm->D-ala) & tetrapeptide corsslinked tetrapeptide (A2pm->D-ala)) (middle of chain) → Three disacharide linked murein units (tetrapeptide crosslinked tetrapeptide (A2pm->D-ala), one uncrosslinked tetrapaptide) (middle of chain) | periplasm | - | DacB or MepA or PbpG | -
Murein lytic transglycosylase (murein4px4p4p) (periplasm) | Three disacharide linked murein units (tetrapeptide crosslinked tetrapeptide (A2pm->D-ala), one uncrosslinked tetrapaptide) (middle of chain) → N-Acetyl-D-glucosamine(anhydrous)N-Acetylmuramyl-tetrapeptide + Two disacharide linked murein units, tetrapeptide corsslinked tetrapeptide (A2pm->D-ala) (middle of chain) | periplasm | - | MltB or EmtA or MltC or Deleted or Slt or MltA | -
Murein D,D-endopeptidase (murein4px4p) (periplasm) | H2O + Two disacharide linked murein units, tetrapeptide corsslinked tetrapeptide (A2pm->D-ala) (middle of chain) → Two linked disacharide tetrapeptide murein units (uncrosslinked, middle of chain) | periplasm | - | DacB or MepA or PbpG | -
Murein lytic transglycosylase (murein4p4p) (periplasm) | Two linked disacharide tetrapeptide murein units (uncrosslinked, middle of chain) → 2 N-Acetyl-D-glucosamine(anhydrous)N-Acetylmuramyl-tetrapeptide | periplasm | - | Deleted or MltC or Slt or MltA or MltB or EmtA | -
Murein L,D-endopeptidase (murein3px3p) (periplasm) | H2O + Two disacharide linked murein units, tripeptide crosslinked tripeptide (A2pm->A2pm) (middle of chain) → Two linked disacharide tripeptide murein units (uncrosslinked, middle of chain) | periplasm | - | - | -
Murein lytic transglycosylase (murein3p3p) (periplasm) | Two linked disacharide tripeptide murein units (uncrosslinked, middle of chain) → 2 N-Acetyl-D-glucosamine(anhydrous)N-Acetylmuramyl-tripeptide | periplasm | - | EmtA or MltC or Deleted or Slt or MltA or MltB | -
Murein L,D-endopeptidase (murein5px3p) (periplasm) | H2O + Two disacharide linked murein units, pentapeptide corsslinked tripeptide (A2pm->A2pm) (middle of chain) → Two linked disacharide pentapeptide and tripeptide murein units (uncrosslinked, middle of chain) | periplasm | - | - | -